AQR1 (SGD:S000005009)
GO-CAM causal activity model. Organism: Saccharomyces cerevisiae S288C.

Annotated activities:
- AQR1 acts in transmembrane transport (input crystal violet cation) [PMID 11922628]
- AQR1 acts in amino acid export across plasma membrane [PMID 15590823]
- AQR1 acts in transmembrane transport (input quinidine) [PMID 11922628]
- AQR1 acts in monocarboxylic acid transport [PMID 11922628]
- AQR1 acts in transmembrane transport (input ketoconazole) [PMID 11922628]
- AQR1 has monocarboxylic acid transmembrane transporter activity [PMID 11922628]
- AQR1 has xenobiotic transmembrane transporter activity; input crystal violet cation [PMID 11922628]
- AQR1 has xenobiotic transmembrane transporter activity; input quinidine [PMID 11922628]
- AQR1 has xenobiotic transmembrane transporter activity; input ketoconazole [PMID 11922628]
Other statements:
- AQR1 (located in cell periphery) [PMID 26928762]
- AQR1 (located in cytoplasm) [PMID 22842922]
- AQR1 (located in fungal-type vacuole) [PMID 26928762]
- AQR1 (located in plasma membrane) [PMID 22842922]